MNXR105290: Epo translation

Reaction: 385 GDP [side 1] + 193 diphosphate [side 1] + EpoIm [side 2] + ADP [side 1] + 193 AMP [side 1] + 386 phosphate [side 1] = 385 GTP [side 1] + 20 L-alanine [side 1] + 33 L-leucine [side 1] + 3 L-histidine [side 1] + 6 L-asparagine [side 1] + 11 L-proline [side 1] + 8 L-lysine [side 1] + 6 L-aspartate [side 1] + 11 L-threonine [side 1] + 13 L-valine [side 1] + 12 glycine [side 1] + 7 L-glutamine [side 1] + 194 ATP [side 1] + 5 L-isoleucine [side 1] + 12 L-serine [side 1] + 5 L-cysteine [side 1] + 2 L-methionine [side 1] + 13 L-arginine [side 1] + 13 L-glutamate [side 1] + 5 L-tryptophan [side 1] + 4 L-phenylalanine [side 1] + 4 L-tyrosine [side 1] + 194 H2O [side 1]
Not balanced or not checked. Transport between compartments.
Compounds:
- GDP (MNXM1103285; chebi:58189), C10H12N5O11P2, charge -3, SMILES NC1=NC2=C(N=CN2[C@@H]2O[C@H](COP(=O)([O-])OP(=O)([O-])[O-])[C@@H](O)[C@H]2O)C(=O)N1
- diphosphate (MNXM11; chebi:33019), HO7P2, charge -3, SMILES [H]OP(=O)([O-])OP(=O)([O-])[O-]
- EpoIm (MNXM164761; biggM:epoIm)
- ADP (MNXM40333; chebi:456216), C10H12N5O10P2, charge -3, SMILES NC1=NC=NC2=C1N=CN2[C@@H]1O[C@H](COP(=O)([O-])OP(=O)([O-])[O-])[C@@H](O)[C@H]1O
- AMP (MNXM728294; chebi:456215), C10H12N5O7P, charge -2, SMILES NC1=NC=NC2=C1N=CN2[C@@H]1O[C@H](COP(=O)([O-])[O-])[C@@H](O)[C@H]1O
- phosphate (MNXM9; chebi:43474), HO4P, charge -2, SMILES [H]OP(=O)([O-])[O-]
- GTP (MNXM1103553; chebi:37565), C10H12N5O14P3, charge -4, SMILES NC1=NC2=C(N=CN2[C@@H]2O[C@H](COP(=O)([O-])OP(=O)([O-])OP(=O)([O-])[O-])[C@@H](O)[C@H]2O)C(=O)N1
- L-alanine (MNXM1105732; chebi:57972), C3H7NO2, charge 0, SMILES C[C@H]([NH3+])C(=O)[O-]
- L-leucine (MNXM1106761; chebi:57427), C6H13NO2, charge 0, SMILES CC(C)C[C@H]([NH3+])C(=O)[O-]
- L-histidine (MNXM1107769; chebi:57595), C6H9N3O2, charge 0, SMILES [NH3+][C@@H](CC1=CNC=N1)C(=O)[O-]
- L-asparagine (MNXM1107821; chebi:58048), C4H8N2O3, charge 0, SMILES NC(=O)C[C@H]([NH3+])C(=O)[O-]
- L-proline (MNXM114; chebi:60039), C5H9NO2, charge 0, SMILES O=C([O-])[C@@H]1CCC[NH2+]1
- L-lysine (MNXM1364268; chebi:32551), C6H15N2O2, charge 1, SMILES [NH3+]CCCC[C@H]([NH3+])C(=O)[O-]
- L-aspartate (MNXM1364497; chebi:29991), C4H6NO4, charge -1, SMILES [NH3+][C@@H](CC(=O)[O-])C(=O)[O-]
- L-threonine (MNXM142; chebi:57926), C4H9NO3, charge 0, SMILES C[C@@H](O)[C@H]([NH3+])C(=O)[O-]
- L-valine (MNXM199; chebi:57762), C5H11NO2, charge 0, SMILES CC(C)[C@H]([NH3+])C(=O)[O-]
- glycine (MNXM29; chebi:57305), C2H5NO2, charge 0, SMILES [NH3+]CC(=O)[O-]
- L-glutamine (MNXM37; chebi:58359), C5H10N2O3, charge 0, SMILES NC(=O)CC[C@H]([NH3+])C(=O)[O-]
- ATP (MNXM3; chebi:30616), C10H12N5O13P3, charge -4, SMILES NC1=NC=NC2=C1N=CN2[C@@H]1O[C@H](COP(=O)([O-])OP(=O)([O-])OP(=O)([O-])[O-])[C@@H](O)[C@H]1O
- L-isoleucine (MNXM728337; chebi:58045), C6H13NO2, charge 0, SMILES CC[C@H](C)[C@H]([NH3+])C(=O)[O-]
- L-serine (MNXM737787; chebi:33384), C3H7NO3, charge 0, SMILES [NH3+][C@@H](CO)C(=O)[O-]
- L-cysteine (MNXM738068; chebi:35235), C3H7NO2S, charge 0, SMILES [NH3+][C@@H](CS)C(=O)[O-]
- L-methionine (MNXM738804; chebi:57844), C5H11NO2S, charge 0, SMILES CSCC[C@H]([NH3+])C(=O)[O-]
- L-arginine (MNXM739527; chebi:32682), C6H15N4O2, charge 1, SMILES NC(=[NH2+])NCCC[C@H]([NH3+])C(=O)[O-]
- L-glutamate (MNXM741173; chebi:29985), C5H8NO4, charge -1, SMILES [NH3+][C@@H](CCC(=O)[O-])C(=O)[O-]
- L-tryptophan (MNXM741553; chebi:57912), C11H12N2O2, charge 0, SMILES [NH3+][C@@H](CC1=CNC2=C1C=CC=C2)C(=O)[O-]
- L-phenylalanine (MNXM741664; chebi:58095), C9H11NO2, charge 0, SMILES [NH3+][C@@H](CC1=CC=CC=C1)C(=O)[O-]
- L-tyrosine (MNXM76; chebi:58315), C9H11NO3, charge 0, SMILES [NH3+][C@@H](CC1=CC=C(O)C=C1)C(=O)[O-]
- H2O (WATER; mnx:WATER), H2O, charge 0, SMILES [H]O[H]

The same reaction in each source database:
- BiGG epo_translation (Epo translation): ADP C10H12N5O10P2 [cytosol] + 193 AMP C10H12N5O7P [cytosol] + 385 GDP C10H12N5O11P2 [cytosol] + 386 H+ [cytosol] + 386 Phosphate [cytosol] + 193 Diphosphate [cytosol] + EpoIm[r] [endoplasmic reticulum] = 20 L-Alanine [cytosol] + 13 L-Arginine [cytosol] + 6 L-Asparagine [cytosol] + 6 L-Aspartate [cytosol] + 194 ATP C10H12N5O13P3 [cytosol] + 5 L-Cysteine [cytosol] + 7 L-Glutamine [cytosol] + 13 L-Glutamate [cytosol] + 12 Glycine [cytosol] + 385 GTP C10H12N5O14P3 [cytosol] + 194 H2O H2O [cytosol] + 3 L-Histidine [cytosol] + 5 L-Isoleucine [cytosol] + 33 L-Leucine [cytosol] + 8 L-Lysine [cytosol] + 2 L-Methionine [cytosol] + 4 L-Phenylalanine [cytosol] + 11 L-Proline [cytosol] + 12 L-Serine [cytosol] + 11 L-Threonine [cytosol] + 5 L-Tryptophan [cytosol] + 4 L-Tyrosine [cytosol] + 13 L-Valine [cytosol]
